Type: synthetic organic

Targets:
1. dipeptidyl peptidase 8 [DPP8] (inhibitor, inhibition; pIC50 6.2; human; PMID 37721854)
2. dipeptidyl peptidase 9 [DPP9] (inhibitor, inhibition, selective; pIC50 8.5; human; PMID 37721854)

Ligand: compound 42 [PMID: 37721854]